Reaction: PMF (MNXM01) [side 1] + nicotinate (MNXM274) [side 1] = PMF (MNXM01) [side 2] + nicotinate (MNXM274) [side 2]
Mass and charge balanced. Transport between compartments.

The same reaction in each source database:
- BiGG: H+ [cytosol] + Nicotinate [cytosol] = H+ [extracellular] + Nicotinate [extracellular]
- BiGG: H+ [cytosol] + Nicotinate [cytosol] = H+ [periplasm] + Nicotinate [periplasm]
- ModelSEED: H+ [outside] + Niacin [outside] = H+ [inside] + Niacin [inside]
- VMH: h [extracellular] + Nicotinate [extracellular] => h [cytosol] + Nicotinate [cytosol]
- VMH: h [cytosol] + Nicotinate [cytosol] => h [extracellular] + Nicotinate [extracellular]
- VMH: h [cytosol] + Nicotinate [cytosol] => h [periplasm] + Nicotinate [periplasm]

Names: Transport of Nicotinate; Nicotinic acid transport via proton symport periplasm; Nicotinic acid transport via proton symport (periplasm); NACt1pp; Nicotinic acid transport via proton symport

Source identifiers: BiGG NACHORCTL3le, BiGG NACt1pp, ModelSEED rxn12806, VMH NACHORCTL3le, VMH NACt2r, VMH NACt2rpp
MetaNetX MNXR101858
